Kinetic measurements of one enzymatic reaction
Homo sapiens: leukocyte elastase (EC 3.4.21.37), ELANE (P08246).
  - forward direction; tissue polymorphonuclear leukocyte; rate law Michaelis-Menten; pH 7, 25 °C; kcat 4.9 ± 0.4 s^-1, concentration(Succinyl-Ala-Ala-Pro-Val-7-(4-methyl)coumarylamide) 0.0001 to 0.003 M, kcat/Km(Succinyl-Ala-Ala-Pro-Val-7-(4-methyl)coumarylamide) 8500 ± 1700 M^-1 s^-1, Km(Succinyl-Ala-Ala-Pro-Val-7-(4-methyl)coumarylamide) 0.00058 ± 0.00011 M, concentration(unknown compound) 1.5e-08 M
Homo sapiens: myeloblastin (EC 3.4.21.76), PRTN3 (P24158).
  - forward direction; tissue polymorphonuclear leukocyte; rate law Michaelis-Menten; pH 7, 25 °C; concentration(unknown compound) 5e-08 M, kcat 0.043 ± 0.004 s^-1, kcat/Km(Succinyl-Ala-Ala-Pro-Val-7-(4-methyl)coumarylamide) 83 ± 16 M^-1 s^-1, Km(Succinyl-Ala-Ala-Pro-Val-7-(4-methyl)coumarylamide) 0.00052 ± 8.6e-05 M, concentration(Succinyl-Ala-Ala-Pro-Val-7-(4-methyl)coumarylamide) 0.0001 to 0.003 M

Reaction: H2O + Succinyl-Ala-Ala-Pro-Val-7-(4-methyl)coumarylamide <-> Succinyl-Ala-Ala-Pro-Val + 7-Amino-4-methylcoumarin (SABIO-RK)